fatty acid β-oxidation VI (peroxisome) (part 2 of 2)

Organism: Homo sapiens
Source: HumanCyc 17.1

Steps (part 2 of 2):
5. H2O + a trans-2-enoyl-CoA <=> a (3S)-3-hydroxyacyl-CoA (EC 4.2.1.17; ENOYL-COA-HYDRAT-RXN)
   enzyme: Enoyl-CoA hydratase, mitochondrial, encoded by ECHS1; located in mitochondrion
   enzyme: Long chain 3-hydroxyacyl-CoA dehydrogenase, encoded by HADHA; located in mitochondrion
   enzyme: enoyl-CoA hydratase, encoded by EHHADH; located in peroxisome; evidence: experimental, PMID 20167786, 15060085. Note: The hydratase/dehydrogenase activity was assayed for the recombinant [PMID 15060085] and native [PMID 20167786] human enzyme. The hydratase activity has also been demonstrated for the native [PMID 2303409] and recombinant [PMID 11914498] rat enzyme. Two multifunctional proteins (MFPs) are involved in the second and third steps of peroxisomal fatty acid β-oxidation. One is MFP-1 the product of gene HS03720, and the other is MFP-2 the product of gene HS05792. Both proteins have reversible 2E-enoyl-CoA (trans-2-enoyl-CoA) hydratase activity and 3-hydroxyacyl-CoA dehydrogenase activity, but the two enzymes differ in stereospecificity. The 2-enoyl-CoA hydratase activity of MFP-1 stereospecifically forms S-hydroxyacyl-CoA intermediates from trans-2-enoyl-CoAs, whereas the 2-enoyl-CoA hydratase activity of MFP-2 stereospecifically forms R-hydroxyacyl-CoA intermediates [PMID 22864515] (see pathway fatty acid β-oxidation VI (peroxisome)). MFP-1 also has an auxiliary activity, 3,2-trans-enoyl-CoA isomerase, that functions in the oxidation of unsaturated fatty acids [PMID 2303409] (see pathway fatty acid β-oxidation III (unsaturated, odd number)). MFP-2 has a role in the metabolism of α-methyl branched fatty acids such as pristanate and bile acid intermediates (reviewed in [PMID 20558530]). The crystal structure of the full-length rat enzyme has been determined at 2.8 Å resolution. It was shown to contain two active sites for its three catalytic activities. The N-terminal portion contains the active site for the hydratase and isomerase activities, and the C-terminal portion has the active site for the (3S)-hydroxyacyl-CoA dehydrogenase activity. The protein contains five domains designated A-E, with a flexible hinge near the end of the A domain. The two active sites are separated by a tunnel which may function in substrate channeling [PMID 20463028]. The structure of the dehydrogenase portion of rat MFP-1 has been determined at 1.9 Å resolution [PMID 16330050]. The MFP-1 A domain (residues 1-190) contains the hydratase and the isomerase activities. The B domain (residues 191-280) links the A domain to the dehydrogenase region which is contained in the C domain (residues 281-474) and the D domain (residues 480-583). The E domain (residues 584-722) has sequence similarity to the D domain, suggesting a partial gene duplication event [PMID 12106015]. The human cDNA has been cloned and characterized. It contains a SKL peroxisomal targeting signal at its C-terminus. It showed 80% DNA sequence homology with the corresponding rat cDNA. Northern blot analysis showed highest mRNA levels in liver and kidney [PMID 8188243]. Expression of MFP-1 is regulated by peroxisome proliferator-activated receptor α [PMID 11139388]. Both MFP-1 and MFP-2 are also involved in the degradation of long-chain dicarboxylic acids (which are produced by ω-oxidation of monocarboxylic acids) [PMID 15060085]. Acetylated lysine residues were identified in MFP-1 and lysine acetylation was found to stimulate enoyl-CoA hydratase/3-hydroxyacyl-CoA dehydrogenase activity [PMID 20167786]. The native rat liver enzyme has been purified and characterized as a monomeric trifunctional enzyme. The Δ3,Δ2-enoyl-CoA isomerase activity is necessary for the oxidation of unsaturated fatty acids [PMID 2303409]. Earlier studies of the rat enzyme had characterized it as a bifunctional enzyme [PMID 6778855, 486181]. Gene knockout studies of mouse gene Ehhadh suggested that this gene is indispensable for production of medium-chain dicarboxylic acids [PMID 22534643].
   follows step 2
6. a (3S)-3-hydroxyacyl-CoA + NAD+ <=> a 3-oxoacyl-CoA + H+ + NADH (EC 1.1.1.35; OHACYL-COA-DEHYDROG-RXN)
   enzyme: Hydroxyacyl-coenzyme A dehydrogenase, mitochondrial, encoded by HADH; located in mitochondrion
   enzyme: 3-hydroxyacyl-CoA dehydrogenase type-2, encoded by HSD17B10; located in plasma membrane
   enzyme: 3S-hydroxyacyl-CoA dehydrogenase, encoded by EHHADH; located in peroxisome; evidence: experimental, PMID 20167786, 15060085. Note: The hydratase/dehydrogenase activity was assayed for the recombinant [PMID 15060085] and native [PMID 20167786] human enzyme. The dehydrogenase activity has also been demonstrated for the native [PMID 2303409] and recombinant [PMID 11914498] rat enzyme. Two multifunctional proteins (MFPs) are involved in the second and third steps of peroxisomal fatty acid β-oxidation. One is MFP-1 the product of gene HS03720, and the other is MFP-2 the product of gene HS05792. Both proteins have reversible 2E-enoyl-CoA (trans-2-enoyl-CoA) hydratase activity and 3-hydroxyacyl-CoA dehydrogenase activity, but the two enzymes differ in stereospecificity. The 2-enoyl-CoA hydratase activity of MFP-1 stereospecifically forms S-hydroxyacyl-CoA intermediates from trans-2-enoyl-CoAs, whereas the 2-enoyl-CoA hydratase activity of MFP-2 stereospecifically forms R-hydroxyacyl-CoA intermediates [PMID 22864515] (see pathway fatty acid β-oxidation VI (peroxisome)). MFP-1 also has an auxiliary activity, 3,2-trans-enoyl-CoA isomerase, that functions in the oxidation of unsaturated fatty acids [PMID 2303409] (see pathway fatty acid β-oxidation III (unsaturated, odd number)). MFP-2 has a role in the metabolism of α-methyl branched fatty acids such as pristanate and bile acid intermediates (reviewed in [PMID 20558530]). The crystal structure of the full-length rat enzyme has been determined at 2.8 Å resolution. It was shown to contain two active sites for its three catalytic activities. The N-terminal portion contains the active site for the hydratase and isomerase activities, and the C-terminal portion has the active site for the (3S)-hydroxyacyl-CoA dehydrogenase activity. The protein contains five domains designated A-E, with a flexible hinge near the end of the A domain. The two active sites are separated by a tunnel which may function in substrate channeling [PMID 20463028]. The structure of the dehydrogenase portion of rat MFP-1 has been determined at 1.9 Å resolution [PMID 16330050]. The MFP-1 A domain (residues 1-190) contains the hydratase and the isomerase activities. The B domain (residues 191-280) links the A domain to the dehydrogenase region which is contained in the C domain (residues 281-474) and the D domain (residues 480-583). The E domain (residues 584-722) has sequence similarity to the D domain, suggesting a partial gene duplication event [PMID 12106015]. The human cDNA has been cloned and characterized. It contains a SKL peroxisomal targeting signal at its C-terminus. It showed 80% DNA sequence homology with the corresponding rat cDNA. Northern blot analysis showed highest mRNA levels in liver and kidney [PMID 8188243]. Expression of MFP-1 is regulated by peroxisome proliferator-activated receptor α [PMID 11139388]. Both MFP-1 and MFP-2 are also involved in the degradation of long-chain dicarboxylic acids (which are produced by ω-oxidation of monocarboxylic acids) [PMID 15060085]. Acetylated lysine residues were identified in MFP-1 and lysine acetylation was found to stimulate enoyl-CoA hydratase/3-hydroxyacyl-CoA dehydrogenase activity [PMID 20167786]. The native rat liver enzyme has been purified and characterized as a monomeric trifunctional enzyme. The Δ3,Δ2-enoyl-CoA isomerase activity is necessary for the oxidation of unsaturated fatty acids [PMID 2303409]. Earlier studies of the rat enzyme had characterized it as a bifunctional enzyme [PMID 6778855, 486181]. Gene knockout studies of mouse gene Ehhadh suggested that this gene is indispensable for production of medium-chain dicarboxylic acids [PMID 22534643].
7. a 3-oxoacyl-CoA + coenzyme A <=> a 2,3,4-saturated fatty acyl CoA + acetyl-CoA (EC 2.3.1.16; KETOACYLCOATHIOL-RXN)
   enzyme: 3-ketoacyl-CoA thiolase, encoded by ACAA2; evidence: experimental, PMID 18371312. Note: General Background Thiolases are ubiquitous and important enzymes. They function in both degradative and synthetic pathways. The degradative thiolases have a broad chain length specificity and are also termed 3-ketoacyl-CoA thiolases (EC 2.3.1.16), while the synthetic thiolases (EC 2.3.1.9), which can use only short chain fatty acyl-CoA molecules (maximally up to C4), are also known as acetoacetyl-CoA thiolases [PMID 17371050]. Some thiolases are dimers, but most thiolases are tetramers [PMID 16356722]. Mammalian tissues have at least four types of thiolases, which are found in different intracellular locations. cytosolic acetyl-CoA acetyltransferase catalyzes the formation of acetoacetyl-CoA, which is required for cholesterol biosynthesis (see mevalonate pathway I) [PMID 4156910]. Two types of mitochondrial thiolases have been identified: One is a broad-specificity mitochondrial 3-ketoacyl-CoA thiolase (EC 2.3.1.16) which is active towards short-, medium and long-chain fatty acyl-CoA, and catalyzes the last step of fatty acids β-oxidation (see fatty acid β-oxidation I). The other is a mitochondrial acetyl-CoA acetyltransferase, which seems to function in both ketone body and isoleucine metabolism [PMID 8487503]. The fourth enzyme is a peroxisomal 3-ketoacyl-CoA thiolase. Peroxisomes have their own discrete β-oxidation system [PMID 8993538, 627552]. About This Enyme The cDNA of human mitochondrial 3-oxoacyl-CoA thiolase was isolated and sequenced [PMID 8241273]. Northern blot analysis revealed a single mRNA species of 1.6 kb in the human liver, fibroblasts and intercostal muscle. A recombinant version of the human enzyme has been purified as a 6His-protein, and used to show that the protein inteacts with the BNIP3 protein [PMID 18371312]. The enzymes from pig has also been purified [PMID 44310] and the enzyme from rat has been studied [PMID 11879205].
   enzyme: 3-ketoacyl-CoA thiolase, encoded by SCP2; located in peroxisome; evidence: experimental, PMID 10706581. Note: Enzymatic activity was assayed in cultured human skin fibroblast homogenates [PMID 10706581]. Gene SCP2 (sterol carrier protein 2) encodes proteins involved in both intracellular lipid circulation and lipid metabolism. Multiple transcripts arise from two separate promoter regions. The transcripts are translated into a 58 kDa SCP-x polypeptide and a 15 kDa pro-SCP-2 polypeptide. Posttranslational proteolysis of the 58 kDa SCP-x polypeptide within peroxisomes produces a N-terminal 46 kDa polypeptide (thiolase domain) and a C-terminal 13 kDa polypeptide (SCP-2 domain) that contains a C-terminal peroxisome targeting signal type 1. Proteolysis of the 15 kDa pro-SCP-2 polypeptide can also produce the 13 kDa SCP-2 polypeptide. The 58 kDa SCP-x polypeptide and its 46 kDa proteolytic product have 3-ketoacyl-CoA thiolase activity. SCP-x is one of two 3-ketoacyl-CoA thiolases that catalyze the last step of peroxisomal β-oxidation. The other 3-ketoacyl-CoA thiolase is the product of gene ACAA1 which can only utilize straight chain substrates. However the 3-ketoacyl-CoA thiolase activity of SCP-x can utilize both straight chain and branched-chain substrates (such as 3-ketopristanoyl-CoA and bile acid intermediates). SCP-x also participates in bile acid biosynthesis ([PMID 1703300, 1718316, 8004106, 7698762, 10706581] and reviewed in [PMID 11591437]). The human SCP-x/SCP-2 mRNA has been found in liver, fibroblasts and placenta. However, the 58 kDa SCP-x polypeptide and its 46 kDa derivative are located almost exclusively in peroxisomes ([PMID 1703300, 1718316, 10706581] and reviewed in [PMID 11591437, 11915938, 20558530]). A patient with a deficiency of SCPx has been described. The patient's plasma contained an accumulation of pristanate, and abnormal bile acid glucuronides were present in urine. The patient showed leukoencephalopathy with dystonia and motor neuropathy [PMID 16685654]. The lipid transfer function of human SCP-2 have been studied using various biophysical methods [PMID 17566986, 12356316]. The NMR structure of SCP-2 has been determined [PMID 10623549] and its crystal structure has been determined in complex with the Pex5p receptor at 2.3 Å resolution [PMID 17157249]. Earlier work with rat SCP-x and SCP-2 provided extensive biochemical characterization of their enzymatic and carrier protein activities, respectively [PMID 8063752, 9325339, 9245689, 9686381].
   enzyme: 3-ketoacyl-CoA thiolase, encoded by HADHB; located in mitochondrion
   enzyme: 3-ketoacyl-CoA thiolase, encoded by ACAA1; evidence: experimental, PMID 6766863, 11330072. Note: The purified rat liver enzyme was assayed using 3-oxooctanoyl-CoA as substrate [PMID 6766863]. General Background Thiolases are ubiquitous and important enzymes. They function in both degradative and synthetic pathways. The degradative thiolases have a broad chain length specificity and are also termed 3-ketoacyl-CoA thiolases (EC 2.3.1.16), while the synthetic thiolases (EC 2.3.1.9), which can use only short chain fatty acyl-CoA molecules (maximally up to C4), are also known as acetoacetyl-CoA thiolases [PMID 17371050]. Some thiolases are dimers, but most thiolases are tetramers [PMID 16356722]. Mammalian tissues have at least four types of thiolases, which are found in different intracellular locations. cytosolic acetyl-CoA acetyltransferase catalyzes the formation of acetoacetyl-CoA, which is required for cholesterol biosynthesis (see mevalonate pathway I) [PMID 4156910]. Two types of mitochondrial thiolases have been identified: One is a broad-specificity mitochondrial 3-ketoacyl-CoA thiolase (EC 2.3.1.16) which is active towards short-, medium and long-chain fatty acyl-CoA, and catalyzes the last step of fatty acids β-oxidation (see fatty acid β-oxidation I). The other is a mitochondrial acetyl-CoA acetyltransferase, which seems to function in both ketone body and isoleucine metabolism [PMID 8487503]. The fourth enzyme is a peroxisomal 3-ketoacyl-CoA thiolase. Peroxisomes have their own discrete β-oxidation system [PMID 8993538, 627552]. About This Enyme The HS00752 gene encodes an enzyme operative in the β-oxidation system of peroxisomes [PMID 8993538, 11330072]. The human gene has been sequenced several times [PMID 3194209, 2726492, 1679347], but most of the research has been conducted with the mouse [PMID 19772884, 21352884, 15043762] and rat [PMID 6766863, 2307679] enzymes. The rat enzyme has been localized to peroxisomes [PMID 6766863, 15033994]. The crystal structure of the human enzyme has been determined at 2.55 Å resolution (see the PDB link), but a paper has not yet been published. Reviewed in [PMID 17028011, 20558530]. Deficiency of this enzyme leads to pseudo-Zellweger syndrome [PMID 11031991, 11992265].
   follows step 4

Genes (20): ACSL1, SLC27A2, ACSBG1, ACSL4, ACSL6, ACSL3, ACSL5, ACSBG2, ACOX2, ACOX1, HSD17B4, ECHS1, HADHA, EHHADH, HADH, HSD17B10, ACAA2, SCP2, HADHB, ACAA1
